One subsystem of OptFlux repository model iAbaylyiV4, a genome-scale metabolic model of Acinetobacter baylyi ADP1: 37 reactions and 38 genes.
The model file names no subsystems; reactions are grouped by the subsystem or pathway that their identifiers have in BiGG, VMH, KEGG or MetaCyc, so a group may be only a fragment of its pathway.

1. s-adenosylmethione:2-demethylmenaquinol methyltransferase
   s-adenosyl-l-methionine + demethylmenaquinone -> s-adenosyl-homocysteine + menaquinone  (cytosol)
   Genes: ACIAD_RS09715 or ubiE or rraA

2. dimethylallyltransferase
   delta3-isopentenyl-pp + dimethylallyl-pyrophosphate <-> geranyl-pp + pyrophosphate  (cytosol)
   Genes: ACIAD_RS13405 or sdsA or uppS

3. geranyltranstransferase
   geranyl-pp + delta3-isopentenyl-pp <-> trans, trans-farnesyl diphosphate + pyrophosphate  (cytosol)
   Genes: ACIAD_RS13405 or sdsA or uppS

4. 2-dehydro-3-deoxyphosphoheptonate aldolase
   erythrose-4-phosphate + phosphoenolpyruvate + h2o -> phosphate + 3-deoxy-d-arabino-heptulosonate-7-phosphate  (cytosol)
   Genes: ACIAD_RS10655 or ACIAD_RS08645

5. 3-dehydroquinate synthase
   3-deoxy-d-arabino-heptulosonate-7-phosphate -> phosphate + 3-dehydroquinate  (cytosol)
   Genes: aroB

6. 3-dehydroquinate dehydratase
   3-dehydroquinate <-> 3-dehydro-shikimate + h2o  (cytosol)
   Genes: aroQ

7. shikimate 5-dehydrogenase
   3-dehydro-shikimate + nadph <-> nadp + shikimate  (cytosol)
   Genes: aroE

8. shikimate-kinase
   shikimate + atp -> shikimate-3-phosphate + adp  (cytosol)
   Genes: aroK

9. 3-phosphoshikimate 1-carboxyvinyltransferase
   shikimate-3-phosphate + phosphoenolpyruvate -> phosphate + 5-enolpyruvyl-shikimate-3-phosphate  (cytosol)
   Genes: ACIAD_RS10180

10. chorismate synthase
   5-enolpyruvyl-shikimate-3-phosphate -> phosphate + chorismate  (cytosol)
   Genes: aroC

11. chorismate mutase
   chorismate <-> prephenate  (cytosol)
   Genes: pheA

12. prephenate dehydrogenase
   nad + prephenate -> nadh + co2 + p-hydroxyphenylpyruvate  (cytosol)
   Genes: ACIAD_RS10180

13. prephenate dehydratase
   prephenate -> co2 + h2o + phenylpyruvate  (cytosol)
   Genes: pheA

14. chorismate pyruvate lyase
   chorismate -> pyruvate + p-hydroxybenzoate  (cytosol)
   Genes: ACIAD_RS11225

15. hydroxybenzoate octaprenyltransferase
   octaprenyl diphosphate + p-hydroxybenzoate <-> 3-octaprenyl-4-hydroxybenzoate + pyrophosphate  (cytosol)
   Genes: ubiA

16. octaprenyl-hydroxybenzoate decarboxylase
   3-octaprenyl-4-hydroxybenzoate -> co2 + 2-octaprenylphenol  (cytosol)

17. 2-octaprenylphenol hydroxylase
   o2 + 2 2-octaprenylphenol -> 2 2-octaprenyl-6-hydroxyphenol  (cytosol)
   Genes: ACIAD_RS01785

18. 2-octaprenyl-6-hydroxyphenol methylase
   2-octaprenyl-6-hydroxyphenol + s-adenosyl-l-methionine -> 2-octaprenyl-6-methoxyphenol + s-adenosyl-homocysteine  (cytosol)
   Genes: ubiG

19. 2-octaprenyl-6-methoxyphenol hydroxylase
   o2 + 2-octaprenyl-6-methoxyphenol -> 2-octaprenyl-6-methoxy-1,4-benzoquinone + h2o  (cytosol)
   Genes: ubiH

20. 2-octaprenyl-6-methoxy-benzoquinol methylase
   2-octaprenyl-6-methoxy-1,4-benzoquinone + s-adenosyl-l-methionine -> 2-octaprenyl-3-methyl-6-methoxy-1,4-benzoquinone + s-adenosyl-homocysteine  (cytosol)
   Genes: ubiE

21. 2-octaprenyl-3-methyl-6-methoxy-1,4-benzoquinol hydroxylase
   o2 + 2-octaprenyl-3-methyl-6-methoxy-1,4-benzoquinone -> 2-octaprenyl-3-methyl-5-hydroxy-6-methoxy-1,4-benzoquinone  (cytosol)
   Genes: ACIAD_RS05175

22. isochorismatase
   isochorismate + h2o <-> 2,3-dihydro-2,3-dihydroxybenzoate + pyruvate  (cytosol)
   Genes: rutB or ACIAD_RS15710 or ACIAD_RS12570

23. 2,3-dihydro-2,3-dihydroxybenzoate dehydrogenase
   2,3-dihydro-2,3-dihydroxybenzoate + nad -> nadh + 2,3-dihydroxybenzoate  (cytosol)
   Genes: dhbA

24. anthranilate synthase
   l-glutamine + chorismate <-> l-glutamate + pyruvate + 2-aminobenzoate  (cytosol)
   Genes: trpE and ACIAD_RS11245

25. anthranilate phosphoribosyltransferase
   prpp + 2-aminobenzoate <-> n-(5'-phosphoribosyl)-anthranilate + pyrophosphate  (cytosol)
   Genes: trpD

26. phosphoribosylanthranilate isomerase
   n-(5'-phosphoribosyl)-anthranilate -> 1-(o-carboxyphenylamino)-1'-deoxyribulose-5'-phosphate  (cytosol)
   Genes: ACIAD_RS02900

27. indole-3-glycerol-phosphate synthase
   1-(o-carboxyphenylamino)-1'-deoxyribulose-5'-phosphate -> indole-3-glycerol-phosphate + co2 + h2o  (cytosol)
   Genes: trpC

28. dihydrofolate synthase
   7,8-dihydropteroate + l-glutamate + atp -> phosphate + 7,8-dihydrofolate + adp  (cytosol)
   Genes: folC

29. 4-amino-4-deoxychorismate synthase
   l-glutamine + chorismate <-> l-glutamate + 4-amino-4-deoxychorismate  (cytosol)
   Genes: ACIAD_RS03075 and ACIAD_RS11245

30. 4-amino-4-deoxychorismate lyase
   4-amino-4-deoxychorismate <-> pyruvate + p-aminobenzoate  (cytosol)
   Genes: pabC

31. dihydropteroate synthase
   2-amino-4-hydroxy-6-hydroxymethyl-7,8-dihydropteridine diphosphate + p-aminobenzoate -> 7,8-dihydropteroate + pyrophosphate  (cytosol)
   Genes: folP

32. isochorismate mutase
   chorismate -> isochorismate  (cytosol)
   Genes: ACIAD_RS12575

33. gtp cyclohydrolase i
   gtp + 2 h2o <-> formate + dihydroneopterin triphosphate  (cytosol)
   Genes: folE

34. dihydroneopterin triphosphate pyrophosphatase
   h2o + dihydroneopterin triphosphate -> dihydroneopterin phosphate + pyrophosphate  (cytosol)

35. dihydroneopterin monophosphate dephosphorylase
   dihydroneopterin phosphate + h2o -> phosphate + dihydro-neo-pterin  (cytosol)

36. dihydroneopterin aldolase
   dihydro-neo-pterin -> 2-amino-4-hydroxy-6-hydroxymethyl-7,8-dihydropteridine + glycolaldehyde  (cytosol)
   Genes: folB

37. 2-amino-4-hydroxy-6-hydroxymethyldihydropteridine pyrophosphokinase
   2-amino-4-hydroxy-6-hydroxymethyl-7,8-dihydropteridine + atp <-> 2-amino-4-hydroxy-6-hydroxymethyl-7,8-dihydropteridine diphosphate + amp  (cytosol)
   Genes: folK

Genes: ACIAD_RS01785, ACIAD_RS05175, pheA, ubiG, ACIAD_RS09715, ubiE, rraA, ACIAD_RS11225, folC, rutB, ACIAD_RS15710, ACIAD_RS12570, ACIAD_RS10180, trpE, ACIAD_RS11245, aroC, ACIAD_RS12575, ubiA, ACIAD_RS13405, sdsA, uppS, aroQ, trpC, folP, ACIAD_RS10655, ACIAD_RS08645, trpD, dhbA, ubiH, aroE, folB, pabC, ACIAD_RS02900, folE, aroK, aroB, ACIAD_RS03075, folK

Subsystem: superpathway of chorismate metabolism